Kinase or kinase group: JAK2 (Janus kinase 2)
Species: Mus musculus
Database: Phospho.ELM

Substrates and sites (2):
- Ctla4 (cytotoxic T-lymphocyte-associated protein 4): Y201 KKRSPLTTGVYVKMPPTEPEC; PMID 10842319
- Jak2 (Janus kinase 2): Y221 PKCVRAKIQDYHILTRKRIRY; Y570 FKGVRREVGDYGQLHKTEVLL; Y813 RDLNSLFTPDYELLTENDMLP; Y1007 LTKVLPQDKEYYKVKEPGESP; Y1008 TKVLPQDKEYYKVKEPGESPI; PMID 15143187, 15143188, 16705159, 15121872, 9111318, 15530433
